A compound

## Properties
- Formula: H2O(C6H12NO6P)n

## Reactions
- ATP + D-Alanine + this compound <=> ADP + Orthophosphate + D-Alanyl-alanyl-poly(glycerolphosphate) (R04369, EC 6.3.2.16)

Name of this compound: Alanyl-poly(glycerolphosphate)
KEGG compound C03999
Also called: (D-Ala1->2Gro-1-P)n

## Cross-references
- PubChem: 6712
